MNXR198073: reaction in the MetaNetX namespace

Reaction: nitrite + 2-oxo-3-(5-oxofuran-2-ylidene)propanoate = 4-nitro-6-oxohepta-2,4-dienedioate
Mass and charge balanced.
Compounds:
- nitrite (MNXM107; chebi:16301), NO2, charge -1, SMILES O=N[O-]
- 2-oxo-3-(5-oxofuran-2-ylidene)propanoate (MNXM97027; chebi:65081), C7H3O5, charge -1, SMILES O=C1C=C/C(=C/C(=O)C(=O)[O-])O1
- 4-nitro-6-oxohepta-2,4-dienedioate (MNXM1372150; seedM:cpd33464), C7H3NO7, charge -2, SMILES O=C([O-])C=CC(=CC(=O)C(=O)[O-])[N+](=O)[O-]

The same reaction in each source database:
- ModelSEED rxn45721: H+ + 4-nitro-6-oxohepta-2,4-dienedioate = Nitrite + 2-oxo-3-(5-oxofuran-2-ylidene)propanoate
